microRNA: hsa-miR-4745-5p
Species: Homo sapiens
Database: DIANA-TarBase

Experimentally supported targets (19):
- AP2B1 (adaptor related protein complex 2 subunit beta 1)
- ARMC1 (armadillo repeat containing 1)
- BAZ2A (bromodomain adjacent to zinc finger domain 2A)
- DDI2 (DDI proteasomal shuttling factor 2)
- DHX15 (DEAH-box helicase 15)
- EFCAB14 (EF-hand calcium binding domain 14)
- GSK3B (glycogen synthase kinase 3 beta)
- HEG1 (heart development protein with EGF like domains 1)
- KIF23 (kinesin family member 23)
- PNP (purine nucleoside phosphorylase)
- PRPF8 (pre-mRNA processing factor 8)
- PRXL2C (peroxiredoxin like 2C)
- RAB18 (RAB18, member RAS oncogene family)
- RGS1 (regulator of G protein signaling 1)
- RNF19A (ring finger protein 19A, RBR E3 ubiquitin protein ligase)
- STYX (serine/threonine/tyrosine interacting protein)
- TGS1 (trimethylguanosine synthase 1)
- TMED2 (transmembrane p24 trafficking protein 2)
- TNFSF9 (TNF superfamily member 9)
